# complement factor D
Class: enzyme
Family: Complement factor D
Genes: human CFD; mouse Cfd; rat Cfd

Ligands:
Approved drug: danicopan (inhibitor, inhibition; pKd 9.0; human; PMID 28977749)
lampalizumab (antibody, binding, selective; pKi 10.7; human; PMID 25232192)
compound 2 [PMID: 28621538] (inhibitor, inhibition; pIC50 8.2; human; PMID 28621538)
example 373 [WO2012093101] (inhibitor, inhibition; pIC50 9.0; human; PMID 24900375)